Caption: Metabolic pathways for formation of AFG1 from OMST and formation of AFG2 from DHOMST. At least three enzyme reactions may be commonly present in both pathways. Reaction 1 may be catalyzed by an ordA gene product, which is microsome cytochrome P-450 oxygenase. A transient intermediate formed during this pathway may be subsequently converted to another substance in reaction 2 and finally converted to the final product, AFG1 or AFG2, in reaction 3. Reactions 2 and 3 may be catalyzed by an unstable microsome enzyme and a 220-kDa cytosol protein. However, the order of the three enzyme activities was not determined in this study.
Paper: Enzymatic Formation of G-Group Aflatoxins and Biosynthetic Relationship between G- and B-Group Aflatoxins. Kimiko Yabe, et al. Appl Environ Microbiol. 1999 Sep;65(9):3867-3872. PMC99713, F6
Pathway figure: Metabolic pathways for formation of AFG1 from OMST and formation of AFG2 from DHOMST
